Architecture, Dynamic Formation, and Processing of the 90S Pre-ribosome during Early Ribosome Biogenesis

Organism: Plasmodium falciparum 3D7
Source: Malaria Parasite Metabolic Pathways (MPMP)

Category: Genetic Information Processing > Transcription- Biogenesis of RNA

Roles in the map and the genes that fill them:
- BMS1: PF3D7_1352200 (U3 small nucleolar RNA-associated protein 15, putative)
- Emg1 (EC 2.1.1.260): PF3D7_0821500 (ribosomal RNA small subunit methyltransferase NEP1, putative)
- eS1: PF3D7_0322900 (40S ribosomal protein S3A, putative)
- eS17: PF3D7_1242700 (40S ribosomal protein S17, putative)
- eS24: PF3D7_0519400 (40S ribosomal protein S24)
- eS28: PF3D7_1461300 (40S ribosomal protein S28e, putative)
- eS4: PF3D7_1105400 (40S ribosomal protein S4, putative)
- eS6: PF3D7_1342000 (40S ribosomal protein S6)
- eS7: PF3D7_1302800 (40S ribosomal protein S7, putative)
- eS8: PF3D7_1408600 (40S ribosomal protein S8e, putative)
- Imp3: PF3D7_1461200 (U3 small nucleolar ribonucleoprotein protein IMP3, putative)
- Imp4: PF3D7_0818800 (U3 small nucleolar ribonucleoprotein protein IMP4, putative)
- Nop56: PF3D7_1123900 (13 kda ribonucleoprotein-associated protein, putative)
- Nop58: PF3D7_1008800 (nucleolar protein 5, putative)
- Pwp2: PF3D7_0802300 (periodic tryptophan protein 2, putative)
- Rcl1 (EC 6.5.1.4): PF3D7_1471000 (RNA 3'-terminal phosphate cyclase-like protein, putative)
- Rrp9: PF3D7_1226700 (U3 small nucleolar RNA-interacting protein 2, putative)
- uS11: PF3D7_1447300 (mitochondrial ribosomal protein S14 precursor, putative)
- uS15: PF3D7_1358800 (40S ribosomal protein S15)
- uS4: PF3D7_0520000 (40S ribosomal protein S9, putative)
- uS7: PF3D7_1461300 (40S ribosomal protein S28e, putative)
- uS8: PF3D7_1027200 (ribosomal protein S22, mitochondrial, putative)
- uS9: PF3D7_1137100 (ribosomal protein s9, mitochondrial, putative)
- Utp21: PF3D7_0802300 (periodic tryptophan protein 2, putative)
- Utp6: PF3D7_1307100 (U3 small nucleolar RNA-associated protein 6, putative)
